Organism: Homo sapiens
Source: UniProt tissue, tissue

Members (2):
SLC3A2, SLC7A5

Category: Astrocytic process of primary astrocytic gliomas